Left side:
- malonyl-[ACP]: GENERIC:9623; reactive part O-(S-malonylpantetheine-4'-phosphoryl)-L-serine residue (CHEBI:78449)
- hexadecanoyl-CoA [palmitoyl-CoA(4−)]: CHEBI:57379; formula C37H62N7O17P3S, charge -4; SMILES CCCCCCCCCCCCCCCC(=O)SCCNC(=O)CCNC(=O)[C@H](O)C(C)(C)COP(=O)([O-])OP(=O)([O-])OC[C@H]1O[C@@H](n2cnc3c(N)ncnc32)[C@H](O)[C@@H]1OP(=O)([O-])[O-]
- H(+) [hydron]: CHEBI:15378; formula H, charge 1; SMILES [H+]
Right side:
- 3-oxooctadecanoyl-[ACP]: GENERIC:9653; reactive part O-(S-3-oxooctadecanoylpantetheine-4'-phosphoryl)-L-serine residue (CHEBI:78487)
- CO2 [carbon dioxide]: CHEBI:16526; formula CO2, charge 0; SMILES O=C=O
- CoA [coenzyme A(4−)]: CHEBI:57287; formula C21H32N7O16P3S, charge -4; SMILES CC(C)(COP(=O)([O-])OP(=O)([O-])OC[C@H]1O[C@@H](n2cnc3c(N)ncnc32)[C@H](O)[C@@H]1OP(=O)([O-])[O-])[C@@H](O)C(=O)NCCC(=O)NCCS
Reaction SMILES (left to right): *N[C@@H](COP(=O)([O-])OCC(C)(C)[C@@H](O)C(=O)NCCC(=O)NCCSC(=O)CC(=O)[O-])C(*)=O.CCCCCCCCCCCCCCCC(=O)SCCNC(=O)CCNC(=O)[C@H](O)C(C)(C)COP(=O)([O-])OP(=O)([O-])OC[C@H]1O[C@@H](N2C=NC3=C2N=CN=C3N)[C@H](O)[C@@H]1OP(=O)([O-])[O-].[H+]>>*N[C@@H](COP(=O)([O-])OCC(C)(C)[C@@H](O)C(=O)NCCC(=O)NCCSC(=O)CC(=O)CCCCCCCCCCCCCCC)C(*)=O.O=C=O.CC(C)(COP(=O)([O-])OP(=O)([O-])OC[C@H]1O[C@@H](N2C=NC3=C2N=CN=C3N)[C@H](O)[C@@H]1OP(=O)([O-])[O-])[C@@H](O)C(=O)NCCC(=O)NCCS
Status: approved, chemically balanced.

Enzymes curated in Swiss-Prot (1 proteins, 1 organisms):
- Mycobacterium tuberculosis (strain ATCC 25618 / H37Rv): fabH, Mycobacterial beta-ketoacyl-[acyl-carrier-protein] synthase III (P9WNG3; physiological direction left-to-right; experimental; PMID:10840036, PMID:11278743, PMID:16040614)

Literature: PMID:10840036, PMID:11278743

These participants make up RHEA:43648: malonyl-[ACP] + hexadecanoyl-CoA + H(+) = 3-oxooctadecanoyl-[ACP] + CO2 + CoA
